NUCB2: innate immunity interactions
Curated in InnateDB. Organism: Homo sapiens.

Complex of 3 interactors (physical interaction). coimmunoprecipitation, endothelial cell, umbilical vein endothelial cell line, PMID 16407280
GADD45A interacts with NUCB2 (physical association). coimmunoprecipitation, epithelial cell, embryonic kidney cell line, PMID 21988832; affinity chromatography technology, PMID 21988832
NUCB2 physically interacts with ARFGEF2 (physical interaction). coimmunoprecipitation, endothelial cell, umbilical vein endothelial cell line, PMID 17276987
NUCB2 physically interacts with ERAP1 (physical interaction). two hybrid, PMID 16407280